ETS domain-containing protein Elk-4
KEGG ortholog K04376
Symbol: ELK4, SAP1

## Pathways
- MAPK signaling pathway (map04010)
- Human T-cell leukemia virus 1 infection (map05166)
- Transcriptional misregulation in cancer (map05202)

## Diseases
- Prostate cancer (H00024)

## Functional classification
- KEGG Orthology (KO) > Brite Hierarchies > Protein families: genetic information processing > Transcription factors
- Transcription factors > Eukaryotic type > Helix-turn-helix > Tryptophan clusters Ets-type

## Genes in model organisms
- Homo sapiens (human): ELK4
- Mus musculus (house mouse): Elk4
- Rattus norvegicus (rat): Elk4
- Danio rerio (zebrafish): elk4

## References
- Dalton S and Treisman R. Characterization of SAP-1, a protein recruited by serum response factor to the c-fos serum response element. Cell 68:597-612 (1992) PMID:1339307
- Rickman DS et al. SLC45A3-ELK4 is a novel and frequent erythroblast transformation-specific fusion transcript in prostate cancer. Cancer Res 69:2734-8 (2009) doi:10.1158/0008-5472.CAN-08-4926
